N6,N6,O-Trimethylpuromycin-5'-phosphate (cpd04325) in ModelSEED biochemistry

formula C19H23N7O8P, charge -1, mass 509.0; SMILES Nc1ncnc2c1ncn2[C@@H]1O[C@H](COP(=O)([O-])[O-])[C@@H](NC(=O)[C@@H]([NH3+])Cc2ccc(O)cc2)[C@H]1O; InChIKey KFKVKJLSMMCPPC-YCOMJZELSA-M

Synonyms: N6,N6,O-Tridemethylpuromycin-5'-phosphate

KEGG C07027

Formed in:
- L-Tyrosine + 3'-Amino-3'-deoxy-AMP <=> H2O + N6,N6,O-Trimethylpuromycin-5'-phosphate (rxn03941)
Consumed in:
- Acetyl-CoA + N6,N6,O-Trimethylpuromycin-5'-phosphate <=> CoA + H+ + N-Acetyl-N6,N6,O-tridemethylpuromycin-5'-phosphate (rxn03942, EC 2.3.-.-)